CTSG: innate immunity interactions
Curated in InnateDB. Organism: Homo sapiens.

CTSG interacts with C3 (physical association; CTSG as enzyme, C3 as enzyme target). protease assay, PMID 24315997
CTSG interacts with SPINK5 (physical association). protein array, PMID 22588119
CTSG physically interacts with ERBB2IP (physical interaction). peptide array, PMID 15123239; unspecified method, PMID 15123239
Cleavage reaction involving CCL14 and CTSG (protein cleavage; CTSG as enzyme, CCL14 as enzyme target). protease assay, neutrophil, PMID 16034099
Cleavage reaction involving CTSG and CAMP (cleavage; CTSG as enzyme, CAMP as enzyme target; CAMP dna). protease assay, neutrophil, PMID 11389039
Cleavage reaction involving CTSG and CASP7 (cleavage; CASP7 as enzyme, CTSG as enzyme target). protease assay, PMID 15650747
Cleavage reaction involving IL33 and CTSG (protein cleavage; CTSG as enzyme, IL33 as enzyme target). protease assay, PMID 22307629; detection by mass spectrometry, PMID 22307629